Organism: Homo sapiens

Regulation collected from pathway and interaction resources:
Binding partners, no direction known: SRPK1 [HINT, InnateDB, IntAct; PMID 23602568, 32707033]

Intercellular roles and location: intracellular, receptor

Target: SRPK3
Identifier: Q9UPE1
Protein name: SRSF protein kinase 3